SynGO synapse annotation of Cnksr2
GO-CAM causal activity model. Organism: Rattus norvegicus.
Rationale: Fig.3: "Interaction of MAGUIN-1 with S-SCAM." - "...interaction of S-SCAM with the C-terminal region of MAGUIN-1. The extract of COS cells expressing S-SCAM was incubated with either GST-MAGUIN-12 (the C-terminal construct of MAGUIN-1) ..." Fig.5: "Interaction of MAGUIN-1 with PSD-95/SAP90" - "...coimmunoprecipitation of MAGUIN-1 with PSD-95/SAP90. The Triton X-100 extract of the rat crude synaptosomal fraction ..." Fig.7: "Subcellular localization of MAGUINs" - "...In the subcellular fractionation of rat brain, MAGUINs were detected mainly in the synaptic plasma membrane (SPM) and PSD fractions (Fig.7 A)..." - "In rat hippocampal neurons, MAGUINs were distributed in the cell body and the neurites and colocalized with NMDAR1 (Fig. 7 B)." Note: NMDARs are predominantly located in the PSD. Fig.8: "Membrane association of MAGUINs in CHO cells." - "The PH domain is known to interact with the phospholipid membrane...these findings suggest that MAGUIN-1 associates with the plasma membrane through the region containing the PH domain and the C-terminal stretch of the PH domain..." Fig.10: "Recruitment of PSD-95/SAP90 and S-SCAM into the Triton X-100-insoluble fraction by MAGUIN-1" - "A and B). MAGUIN-1 and -2 were distributed in the Triton X-100-insoluble fraction (Fig. 9 A and data not shown). PSD-95/SAP90 and S-SCAM were recruited into the Triton X-100-insoluble fraction, when coexpressed with MAGUIN-1 (Fig. 10, C and D). In contrast, PSD-95/SAP90 and S-SCAM remained in the Triton X-100-soluble fraction, when coexpressed with MAGUIN-2 (data not shown).". Experimental description: - "Other procedures, including subcellular fractionation of rat brain, primary cultures of rat hippocampal neurons,..." - "We obtained the presumptive full-length coding sequences of pPrey 4233 through the conventional hybridization screening using a rat brain cDNA library and polymerase chain reaction using rat brain cDNAs as templates. "
Gene products: Cnksr2

Annotated activities:
1. activity of Cnksr2 [cell fractionation, cell-based assay, confocal microscopy, direct assay, immunodetection assay, over expression analysis, qualitative western immunoblotting: PMID 10207009]
   occurs in: extrinsic component of postsynaptic density membrane (part of glutamatergic synapse (part of hippocampal formation)) [PMID 10207009]